Nitrofurantoin
Oryctolagus cuniculus, Comparative Toxicogenomics Database, MeSH D009582

Interactions in context:
- Nitrofurantoin inhibits the reaction [ABCG2 protein results in increased export of bisbenzimide ethoxide trihydrochloride] (PMID 26907376)
